Module: Photosystem I
KEGG module M00163
Class: Pathway modules > Energy metabolism > Photosynthesis

Reaction steps:
1. Reduced plastocyanin + Oxidized ferredoxin => Oxidized plastocyanin + Reduced ferredoxin. Reduced plastocyanin + Oxidized ferredoxin + hn <=> Oxidized plastocyanin + Reduced ferredoxin (R09542, EC 1.97.1.12); catalysed by photosystem I P700 chlorophyll a apoprotein A1 (psaA, K02689), photosystem I P700 chlorophyll a apoprotein A2 (psaB, K02690), photosystem I iron-sulfur center (psaC, K02691). Genes: Arabidopsis psaA, psaB, psaC.

Required orthologs, block by block:
1. complex of photosystem I P700 chlorophyll a apoprotein A1 (psaA, K02689) + photosystem I P700 chlorophyll a apoprotein A2 (psaB, K02690) + photosystem I iron-sulfur center (psaC, K02691) + photosystem I subunit II (psaD, K02692) + photosystem I subunit IV (psaE, K02693) + photosystem I subunit III (psaF, K02694)

Logical definition:
K02689+K02690+K02691+K02692+K02693+K02694

Pathways:
- Photosynthesis (map00195)
- Metabolic pathways (map01100)
